Relations of Homo sapiens ACCS in Comparative Toxicogenomics Database, through Pathway Commons
Pathway Commons computed the links between genes from records about chemicals. Many just mean that two genes share a chemical or a treatment in the cited papers.

ACCS is affected by 5-aza-2'-deoxycytidine [PMID 23300844]; CGP 52608 [PMID 28238834]; aflatoxin B1 [PMID 27153756]; atrazine [PMID 22378314, 36841081]; benzo[a]pyrene [PMID 27901495]; bis(2-ethylhexyl) phthalate [PMID 31163220]; butanal [PMID 26079696]; cisplatin [PMID 23300844, 27392435]; iron dichloride [PMID 35984750]; nickel atom [PMID 24768652, 25583101]; sodium arsenite [PMID 34032870]; valproic acid [PMID 17292431, 25979313, 29154799].
ACCS is in a complex with RORA.